Reaction: 4-coumaroyl-CoA:putrescine N4-coumaroyltransferase
KEGG reaction R09256

## Equation
p-Coumaroyl-CoA + Putrescine <=> CoA + p-Coumaroylputrescine

## Compounds
* CoA (C00010, C21H36N7O16P3S)
* Putrescine (C00134, C4H12N2)
* p-Coumaroyl-CoA (C00223, C30H42N7O18P3S)
* p-Coumaroylputrescine (C18326, C13H18N2O2)

## Substrate-product pairs
* CoA / p-Coumaroyl-CoA (RC00004)
* Putrescine / p-Coumaroylputrescine (RC00096)

## Pathways
* Arginine and proline metabolism (map00330)
* Metabolic pathways (map01100)

## Enzymes
* (EC 2.3.1.-)

## Orthologs
* agmatine coumaroyltransferase (ACT, K14329): Arabidopsis AACT1
